YAL064W-B (SGD:S000002141)
Organism: Saccharomyces cerevisiae S288C
Type: Gene Ontology causal activity model

Annotated activities:
- YAL064W-B has no recorded biological process [no data found: GO_REF:0000015]
- YAL064W-B has no recorded molecular function [no data found: GO_REF:0000015]
Other statements:
- YAL064W-B (located in endoplasmic reticulum) [high throughput direct assay: PMID 26928762]